Curated chemical-gene interactions, Comparative Toxicogenomics Database
Organism: Homo sapiens

The compound results in increased activity of protein:
- NR1I2, PPARA, PPARD, PPARG (PMID 27551952)

The compound binds to protein:
- PPARA, PPARD, PPARG (PMID 23843199)

The compound results in increased activity of protein alternative form:
- NR1I3 (PMID 27551952)

Interactions in context:
- [monoethyl phthalate co-treated with mono-(2-ethylhexyl)phthalate co-treated with monobutyl phthalate co-treated with mono-isobutyl phthalate co-treated with the compound co-treated with mono-benzyl phthalate] results in increased expression of BAX mRNA (PMID 35861251)
- [monoethyl phthalate co-treated with mono-(2-ethylhexyl)phthalate co-treated with monobutyl phthalate co-treated with mono-isobutyl phthalate co-treated with the compound co-treated with mono-benzyl phthalate] results in increased expression of BCL2 mRNA (PMID 35861251)
- [monoethyl phthalate co-treated with mono-(2-ethylhexyl)phthalate co-treated with monobutyl phthalate co-treated with mono-isobutyl phthalate co-treated with the compound co-treated with mono-benzyl phthalate] affects the expression of CASP3 mRNA (PMID 35861251)
- [monoethyl phthalate co-treated with mono-(2-ethylhexyl)phthalate co-treated with monobutyl phthalate co-treated with mono-isobutyl phthalate co-treated with the compound co-treated with mono-benzyl phthalate] results in increased expression of CASP8 mRNA (PMID 35861251)
- [monoethyl phthalate co-treated with mono-(2-ethylhexyl)phthalate co-treated with monobutyl phthalate co-treated with mono-isobutyl phthalate co-treated with the compound co-treated with mono-benzyl phthalate] results in increased expression of CAT mRNA (PMID 35861251)
- [monoethyl phthalate co-treated with mono-(2-ethylhexyl)phthalate co-treated with monobutyl phthalate co-treated with mono-isobutyl phthalate co-treated with the compound co-treated with mono-benzyl phthalate] results in decreased expression of CDKN2A mRNA (PMID 35861251)
- [monoethyl phthalate co-treated with mono-(2-ethylhexyl)phthalate co-treated with monobutyl phthalate co-treated with mono-isobutyl phthalate co-treated with the compound co-treated with mono-benzyl phthalate] results in increased expression of DICER1 mRNA (PMID 35861251)
- [monoethyl phthalate co-treated with mono-(2-ethylhexyl)phthalate co-treated with monobutyl phthalate co-treated with mono-isobutyl phthalate co-treated with the compound co-treated with mono-benzyl phthalate] affects the expression of DNMT1 mRNA (PMID 35861251)
- [monoethyl phthalate co-treated with mono-(2-ethylhexyl)phthalate co-treated with monobutyl phthalate co-treated with mono-isobutyl phthalate co-treated with the compound co-treated with mono-benzyl phthalate] results in increased expression of DNMT1 mRNA (PMID 35861251)
- [monoethyl phthalate co-treated with mono-(2-ethylhexyl)phthalate co-treated with monobutyl phthalate co-treated with mono-isobutyl phthalate co-treated with the compound co-treated with mono-benzyl phthalate] results in increased expression of DROSHA mRNA (PMID 35861251)
- [monoethyl phthalate co-treated with mono-(2-ethylhexyl)phthalate co-treated with monobutyl phthalate co-treated with mono-isobutyl phthalate co-treated with the compound co-treated with mono-benzyl phthalate] affects the expression of ESR1 mRNA (PMID 35861251)
- [FLG gene polymorphism affects the susceptibility to diisononyl phthalate] which affects the abundance of the compound (PMID 24380925)
- [monoethyl phthalate co-treated with mono-(2-ethylhexyl)phthalate co-treated with monobutyl phthalate co-treated with mono-isobutyl phthalate co-treated with the compound co-treated with mono-benzyl phthalate] results in increased expression of MIR141 mRNA (PMID 35861251)
- [monoethyl phthalate co-treated with mono-(2-ethylhexyl)phthalate co-treated with monobutyl phthalate co-treated with mono-isobutyl phthalate co-treated with the compound co-treated with mono-benzyl phthalate] affects the expression of MIR184 mRNA (PMID 35861251)
- [monoethyl phthalate co-treated with mono-(2-ethylhexyl)phthalate co-treated with monobutyl phthalate co-treated with mono-isobutyl phthalate co-treated with the compound co-treated with mono-benzyl phthalate] affects the expression of MKI67 mRNA (PMID 35861251)
- the compound promotes the reaction [NCOA1 protein binds to and results in increased activity of NR1H2 protein] (PMID 27551952)
- the compound promotes the reaction [NCOA1 protein binds to and results in increased activity of NR1H3 protein] (PMID 27551952)
- [monoethyl phthalate co-treated with mono-(2-ethylhexyl)phthalate co-treated with monobutyl phthalate co-treated with mono-isobutyl phthalate co-treated with the compound co-treated with mono-benzyl phthalate] results in increased expression of SOD1 mRNA (PMID 35861251)

Effects on cell and tissue processes:
- [monoethyl phthalate co-treated with mono-(2-ethylhexyl)phthalate co-treated with monobutyl phthalate co-treated with mono-isobutyl phthalate co-treated with the compound co-treated with mono-benzyl phthalate] results in increased negative regulation of cellular metabolic process, in Prostate, Epithelial Cells, Cell Line, Tumor (PMID 35861251)
- [monoethyl phthalate co-treated with mono-(2-ethylhexyl)phthalate co-treated with monobutyl phthalate co-treated with mono-isobutyl phthalate co-treated with the compound co-treated with mono-benzyl phthalate] results in increased negative regulation of cellular metabolic process, in Prostate, Epithelial Cells, Cell Line, Transformed (PMID 35861251)
- [diisononyl phthalate results in increased abundance of the compound] which results in increased negative regulation of flagellated sperm motility, in Semen, Spermatozoa (PMID 24140385)
- [monoethyl phthalate co-treated with mono-(2-ethylhexyl)phthalate co-treated with monobutyl phthalate co-treated with mono-isobutyl phthalate co-treated with the compound co-treated with mono-benzyl phthalate] results in increased positive regulation of cell migration, in Prostate, Epithelial Cells, Cell Line, Tumor (PMID 35861251)
- [monoethyl phthalate co-treated with mono-(2-ethylhexyl)phthalate co-treated with monobutyl phthalate co-treated with mono-isobutyl phthalate co-treated with the compound co-treated with mono-benzyl phthalate] results in increased positive regulation of cell migration, in Prostate, Epithelial Cells, Cell Line, Transformed (PMID 35861251)

Compound: monoisononylphthalate (MeSH C471400)
